Compound: Cyanate
KEGG compound C01417
Also called: Cyanic acid

Properties:
Formula: CHNO
Exact mass: 43.0058
Mol weight: 43.02

Reactions:
Cyanate + H+ + HCO3- <=> CO2 + Carbamate (R03546, EC 4.2.1.104)
Cyanate + HCO3- + H+ <=> Ammonia + 2 CO2 (R10079, EC 4.2.1.104)
Thiocyanate + 2 Ferricytochrome c + H2O <=> Cyanate + Sulfur + 2 Ferrocytochrome c + H+ (R12631, EC 1.8.2.7)

Pathways:
Nitrogen metabolism (map00910)
Metabolic pathways (map01100)
ABC transporters (map02010)

Cross-references:
CAS: 420-05-3 71000-82-3
PubChem: 4604
ChEBI: 28024 29195
PDB-CCD: 0NM[PDBj]
J-GLOBAL: J263.680H J3.280H
